Complex: Holo-translocon SecYEG-SecDF-YajC-YidC complex
Organism: Escherichia coli K-12
Complex Portal accession: CPX-1095
Also called: HTL complex
Assembly: Heteroheptamer

Functions in both protein secretion to the trans side of the plasma membrane and insertion of membrane proteins into the lipid bilayer. The HTL complex is more proficient in cotranslational membrane protein insertion compared with SecYEG (CPX-1096) alone and the post-translational secretion of a beta-barreled outer-membrane protein driven by secA and ATP becomes much more dependent on the proton-motive force than is the case for SecYEG. The yidC periplasmic and secD periplasmic region P1-head domains are positioned to interact with translocation substrates preventing backsliding of the polypeptide through the translocation channel.

Properties: The SecYEG translocon forms a central pore through which hydrophilic polypeptides are transported, otherwise closed by a girdle of hydrophobic residues and a short helix plug. A lateral gate is formed between SecY transmembrane helices through which transmembrane helices partition into the lipid bilayer. yidC is required to facilitate this passage from the lateral gate and for the subsequent folding and assembly of inner membrane-proteins and complexes. The ancillary SecDF sub-complex stimulates protein translocation through SecYEG8 assisted by the transmembrane proton-motive force. The periplasmic domain of SecD consists of a P1-head and a P1-base domain, which are thought to contact the substrate and move in response to proton translocation; thereby facilitating the passage of polypeptides across the membrane

Gene Ontology: membrane (GO:0016020); cell envelope Sec protein transport complex (GO:0031522); protein transport by the Sec complex (GO:0043952); membrane insertase activity (GO:0032977)

Components:
1. yajC (Sec translocon accessory complex subunit YajC, UniProt P0ADZ7), 1 copy
2. secD (Protein translocase subunit SecD, UniProt P0AG90), 1 copy
3. secF (Protein translocase subunit SecF, UniProt P0AG93), 1 copy
4. secE (Protein translocase subunit SecE, UniProt P0AG96), 1 copy
5. secG (Protein-export membrane protein SecG, UniProt P0AG99), 1 copy
6. secY (Protein translocase subunit SecY, UniProt P0AGA2), 1 copy
7. yidC (Membrane protein insertase YidC, UniProt P25714), 1 copy

PDB structures: 5mg3, 2akh, 2aki
Evidence: physical interaction evidence used in manual assertion (ECO:0000353)
References: PMID 27924919